Target: GABRD
Organism: Homo sapiens
Identifier: O14764
Protein name: Gamma-aminobutyric acid receptor subunit delta

Regulation collected from pathway and interaction resources:
- Transcription factors without a cited paper, each represses transcription of GABRD: REST [ENCODE-proximal, TFactS]
- Binding partners, no direction known: UBQLN1 [HPRD, IntAct, SPIKE; PMID 16189514, 25416956, 16713569]; UBQLN4 [HPRD, SPIKE; PMID 16713569]

Intercellular roles and location: cell surface, extracellular, ion channel, plasma membrane, receptor, transmembrane, transporter